Peptidoglycan biosynthesis in Aquifex aeolicus (strain VF5)

Class: Cell wall biogenesis

Member: D-alanine--D-alanine ligase, gene ddl (aq_521), UniProt O66806, EC 6.3.2.4
  2 D-alanine + ATP = D-alanyl-D-alanine + ADP + phosphate + H(+) [RHEA:11224]
  Cofactors: Mg(2+), Mn(2+)
  Location: Cytoplasm
  Evidence for the pathway: by sequence model
Member: Phospho-N-acetylmuramoyl-pentapeptide-transferase, gene mraY (aq_053), UniProt O66465, EC 2.7.8.13
  UDP-N-acetyl-alpha-D-muramoyl-L-alanyl-gamma-D-glutamyl-meso-2,6-diaminopimeloyl-D-alanyl-D-alanine + di-trans,octa-cis-undecaprenyl phosphate = di-trans,octa-cis-undecaprenyl diphospho-N-acetyl-alpha-D-muramoyl-L-alanyl-D-glutamyl-meso-2,6-diaminopimeloyl-D-alanyl-D-alanine + UMP [RHEA:28386] PMID:23990562, PMID:27088606, PMID:29459785
  Cofactors: Mg(2+), Mn(2+)
  Regulation: Inhibited by natural nucleoside antibiotics including tunicamycin, capuramycin and muraymycin. Usually the cofactor magnesium is not required for antibiotic binding.
  Location: Cell inner membrane; Multi-pass membrane protein
  Function: Catalyzes the initial step of the lipid cycle reactions in the biosynthesis of the cell wall peptidoglycan: transfers peptidoglycan precursor phospho-MurNAc-pentapeptide from UDP-MurNAc-pentapeptide onto the lipid carrier undecaprenyl phosphate, yielding undecaprenyl-pyrophosphoryl-MurNAc-pentapeptide, known as lipid I.
  Evidence for the pathway: by sequence model
Member: Penicillin-binding protein 1A, gene mrcA (aq_624), UniProt O66874, EC 2.4.99.28, 3.4.16.4
  [GlcNAc-(1->4)-Mur2Ac(oyl-L-Ala-gamma-D-Glu-L-Lys-D-Ala-D-Ala)](n)-di-trans,octa-cis-undecaprenyl diphosphate + beta-D-GlcNAc-(1->4)-Mur2Ac(oyl-L-Ala-gamma-D-Glu-L-Lys-D-Ala-D-Ala)-di-trans,octa-cis-undecaprenyl diphosphate = [GlcNAc-(1->4)-Mur2Ac(oyl-L-Ala-gamma-D-Glu-L-Lys-D-Ala-D-Ala)](n+1)-di-trans,octa-cis-undecaprenyl diphosphate + di-trans,octa-cis-undecaprenyl diphosphate + H(+) [RHEA:23708]
  Preferential cleavage: (Ac)2-L-Lys-D-Ala-|-D-Ala. Also transpeptidation of peptidyl-alanyl moieties that are N-acyl substituents of D-alanine.
  Location: Cell inner membrane; Single-pass type II membrane protein
Member: UDP-N-acetylglucosamine 1-carboxyvinyltransferase, gene murA (aq_1281), UniProt O67315, EC 2.5.1.7
  phosphoenolpyruvate + UDP-N-acetyl-alpha-D-glucosamine = UDP-N-acetyl-3-O-(1-carboxyvinyl)-alpha-D-glucosamine + phosphate [RHEA:18681]
  Location: Cytoplasm
  Function: Cell wall formation. Adds enolpyruvyl to UDP-N-acetylglucosamine.
  Evidence for the pathway: by sequence model
Member: UDP-N-acetylenolpyruvoylglucosamine reductase, gene murB (aq_520), UniProt O66805, EC 1.3.1.98
  UDP-N-acetyl-alpha-D-muramate + NADP(+) = UDP-N-acetyl-3-O-(1-carboxyvinyl)-alpha-D-glucosamine + NADPH + H(+) [RHEA:12248]
  Cofactors: FAD
  Location: Cytoplasm
Member: UDP-N-acetylmuramate--L-alanine ligase, gene murC (aq_1360), UniProt O67373, EC 6.3.2.8
  UDP-N-acetyl-alpha-D-muramate + L-alanine + ATP = UDP-N-acetyl-alpha-D-muramoyl-L-alanine + ADP + phosphate + H(+) [RHEA:23372]
  Location: Cytoplasm
  Function: Cell wall formation.
  Evidence for the pathway: by sequence model
Member: UDP-N-acetylmuramoylalanine--D-glutamate ligase, gene murD (aq_2075), UniProt O67852, EC 6.3.2.9
  UDP-N-acetyl-alpha-D-muramoyl-L-alanine + D-glutamate + ATP = UDP-N-acetyl-alpha-D-muramoyl-L-alanyl-D-glutamate + ADP + phosphate + H(+) [RHEA:16429]
  Location: Cytoplasm
  Function: Cell wall formation. Catalyzes the addition of glutamate to the nucleotide precursor UDP-N-acetylmuramoyl-L-alanine (UMA).
  Evidence for the pathway: by sequence model
Member: UDP-N-acetylmuramoyl-L-alanyl-D-glutamate--2,6-diaminopimelate ligase, gene murE (aq_1747), UniProt O67631, EC 6.3.2.13
  UDP-N-acetyl-alpha-D-muramoyl-L-alanyl-D-glutamate + meso-2,6-diaminopimelate + ATP = UDP-N-acetyl-alpha-D-muramoyl-L-alanyl-gamma-D-glutamyl-meso-2,6-diaminopimelate + ADP + phosphate + H(+) [RHEA:23676]
  Cofactors: Mg(2+)
  Location: Cytoplasm
  Function: Catalyzes the addition of meso-diaminopimelic acid to the nucleotide precursor UDP-N-acetylmuramoyl-L-alanyl-D-glutamate (UMAG) in the biosynthesis of bacterial cell-wall peptidoglycan.
  Evidence for the pathway: by sequence model
Member: UDP-N-acetylglucosamine--N-acetylmuramyl-(pentapeptide) pyrophosphoryl-undecaprenol N-acetylglucosamine transferase, gene murG (aq_1177), UniProt O67238, EC 2.4.1.227
  di-trans,octa-cis-undecaprenyl diphospho-N-acetyl-alpha-D-muramoyl-L-alanyl-D-glutamyl-meso-2,6-diaminopimeloyl-D-alanyl-D-alanine + UDP-N-acetyl-alpha-D-glucosamine = di-trans,octa-cis-undecaprenyl diphospho-[N-acetyl-alpha-D-glucosaminyl-(1->4)]-N-acetyl-alpha-D-muramoyl-L-alanyl-D-glutamyl-meso-2,6-diaminopimeloyl-D-alanyl-D-alanine + UDP + H(+) [RHEA:31227]
  Location: Cell inner membrane; Peripheral membrane protein; Cytoplasmic side
  Function: Cell wall formation. Catalyzes the transfer of a GlcNAc subunit on undecaprenyl-pyrophosphoryl-MurNAc-pentapeptide (lipid intermediate I) to form undecaprenyl-pyrophosphoryl-MurNAc-(pentapeptide)GlcNAc (lipid intermediate II).
  Evidence for the pathway: by sequence model
Member: Glutamate racemase, gene murI (aq_325), UniProt O66662, EC 5.1.1.3
  L-glutamate = D-glutamate [RHEA:12813]
  Evidence for the pathway: by sequence model
Member: Probable lipid II flippase MurJ, gene murJ (aq_1789), UniProt O67658
  Location: Cell inner membrane; Multi-pass membrane protein
  Function: Involved in peptidoglycan biosynthesis. Transports lipid-linked peptidoglycan precursors from the inner to the outer leaflet of the cytoplasmic membrane.
  Evidence for the pathway: by sequence model
Member: Peptidoglycan editing factor PgeF, gene pgeF (aq_167), UniProt O66554, EC 3.5.-.-
  Cofactors: Cu(2+), Zn(2+)
  Location: Cytoplasm
  Function: Proofreading amidase that contributes to the maintenance of cell wall composition and integrity (By similarity). It prevents the mis-incorporation of both L-serine and glycine containing precursors into the peptidoglycan (PG) sacculi (By similarity). Acts by hydrolyzing UDP-N-acetylmuramoyl-L-serine (UDP-MurNAc-L-Ser) to release L-serine and UDP-N-acetylmuramoyl-glycine (UDP-MurNAc-Gly) to release glycine, thereby preventing the mis-incorporation of these amino acids into the PG and ensuring that only the correct PG precursor, UDP-MurNAc-L-Ala, is incorporated (By similarity).
  Evidence for the pathway: by similarity
